# DNALI1
Type: protein
Organism: Homo sapiens
Identifier: O14645
Protein name: Axonemal dynein light intermediate polypeptide 1

Curated causal relations that act on it:
1. FOXJ1 (Forkhead box protein J1) increases the expression of DNALI1 by transcriptional regulation.
  Evidence (PMID 23822649; Homo sapiens): FOXJ1 expression in basal cells induced the expression of a panel of cilia-associated genes, including centrin 2 (CETN2); dynein, axonemal, heavy chain 11 (DNAH11); dynein, axonemal, intermediate chain 1 (DNAI1); dynein, axonemal, light intermediate chain 1 (DNALI1); EF-hand domain, C-terminal, containing 1 (EFHC1); sperm associated antigen 6 (SPAG6); tektin 1 (TEKT1), TEKT2 and tubulin, alpha 1a (TUBA1A; Figure 3C and Additional file 2: Table S1).